Relations of Homo sapiens ACOT12 in PathBank, through Pathway Commons
These relations were computed from reaction records, so a cited paper may support only one of the underlying steps.

ACOT12 catalyses a step that follows the step catalysed by ACAT2 [PMID 238571, 2901103, 6109001, 10843999, 14086739, 15733928 and 2 more]; ACLY [PMID 2295639, 6109001, 16951743, 16951744, 22718913]; ACSS1.
ACOT12 catalyses a step that precedes the step catalysed by ACAT2 [PMID 238571, 2901103, 10843999, 14086739]; ACSL1 [PMID 238571, 1531127, 2901103, 6109001, 10548543, 10843999 and 19 more]; ACSS1; ASPA; SLC27A2 [PMID 238571, 2901103, 6109001, 10198260, 10479480, 10749848 and 25 more].